Text mining of the figure suggests these Homo sapiens genes: AKT1, KRT6A, PCSK1, BTG2, ACTR1B, CBX8, TGFB1, TGFB2, TGFB3, FLVCR1, ITK, SLC22A3

Caption: Flow chart describing the profiling of Akt1-regulated miRNAs in human PC3 and DU145 PCa cells. Among the 827 miRNAs analyzed using the NanoString technology, 222 miRNAs in DU145 cells and 125 miRNAs in PC3 cells were found to be modulated by Akt1 gene silencing. Out of the 61 matched miRNAs from DU145 and PC3 cells with Akt1 loss (26 up- and 35 downregulated), there were 7 upregulated cancer promoters and 11 downregulated cancer suppressors, which were subjected for bioinformatics analysis using the Ingenuity®, mirPath V.3, TargetScan, dbEMT, and cBioportal databases to identify miR-199a-5p and let-7a-5p as the key Akt1-regulated miRNAs modulating PCa cell EMT.
Paper: Regulation of Let-7a-5p and miR-199a-5p Expression by Akt1 Modulates Prostate Cancer Epithelial-to-Mesenchymal Transition via the Transforming Growth Factor-β Pathway. Abdulrahman Alwhaibi, et al. Cancers (Basel). 2022 Apr;14(7):1625. PMC8996869, F1
Pathway figure: Let-7a-5p and miR-199a-5p Expression by Akt1 Modulates Prostate Cancer Epithelial-to-Mesenchymal Transition via the Transforming Growth FactorB Pathway
